Pathway figure: Probabilistic model checking of cancer metabolism
Paper: Probabilistic model checking of cancer metabolism. Meir D. Friedenberg, et al. Sci Rep. 2022;12:18870. PMC9640632, F1
Automatic matches of the figure's words to Homo sapiens gene names (unchecked): MAL, CIT, SAMD9L

Caption: Modeled pathway and model creation workflow. (A) Glycolysis and TCA cycle reactions modeled, including neomorphic activity of IDH Mutant. For glycolysis the following metabolites and abbreviations were used: Gluc, glucose; G6P, glucose-6-phosphate; Pyr, pyruvate; Lac, lactate; ACoA, acetyl-CoA; PPP, pentose phosphate pathway; Lip, lipids. For TCA cycle the following metabolites and abbreviations were used: Gln, glutamine; Cit, citrate; aKG, alpha-ketoglutarate; Mal, malate; Oac, oxaloacetate; 2HG, 2-hydroxyglutarate. (B) Workflow of PRISM model creation: specification of reactions; instantiation of rates with Grassian et al.metabolic flux rates of isogenic colorectal carcinoma cell lines (with the parental cell line have IDH wild type, and a derived cell line with induction of IDH mutation expression) under normoxia and hypoxia; use of TCGA mRNA expression from patient derived glioma (IDH WT and IDH Mutant) and normal brain to estimate relative rates of metabolic activity for the pairs; specification of properties in probabilistic logic; instantiation of nutrient concentration; model checking of resulting models.
